SAM - Bacillales
Bacillales, RegPrecise 3

Biological process: Methionine biosynthesis
Effector: S-adenosylmethionine
Regulator family: RF00162
Regulator type: RNA regulatory element
Genomes: Bacillus clausii KSM-K16 (18 genes); Oceanobacillus iheyensis HTE831 (25 genes); Bacillus subtilis subsp. subtilis str. 168 (26 genes); Bacillus cereus ATCC 14579 (45 genes); Geobacillus kaustophilus HTA426 (24 genes); Bacillus halodurans C-125 (10 genes); Bacillus licheniformis DSM 13 (25 genes); Bacillus pumilus SAFR-032 (25 genes); Paenibacillus sp. JDR-2 (3 genes); Bacillus amyloliquefaciens FZB42 (25 genes); Anoxybacillus flavithermus WK1 (17 genes)

Regulated gene orthologs, most conserved first:
- metK (S-adenosylmethionine synthetase (EC 2.5.1.6)): 10 of 11 genomes (ABC2878, OB2314, BSU30550, BC4761, GK2849, BH3300, BLi03196, BPUM_2686, RBAM_027570, Aflv_0414)
- metN (Methionine ABC transporter ATP-binding protein): 10 of 11 genomes (ABC2985, OB2384, BSU32750, BC4987, GK2999, BH3481, BLi03457, BPUM_2932, RBAM_029830, Aflv_2468)
- metP (Methionine ABC transporter permease protein): 10 of 11 genomes (ABC2984, OB2383, BSU32740, BC4986, GK2998, BH3480, BLi03456, BPUM_2931, RBAM_029820, Aflv_2467)
- metQ (Methionine ABC transporter substrate-binding protein): 10 of 11 genomes (ABC2983, OB2382, BSU32730, BC4985, GK2997, BH3479, BLi03455, BPUM_2930, RBAM_029810, Aflv_2466)
- metI (Cystathionine gamma-synthase (EC 2.5.1.48)): 10 of 11 genomes (ABC1867, BSU11870, BC4253, GK0866, BH1627, BLi01289, BPUM_1119, Pjdr2_4798, RBAM_011930, Aflv_2067)
- metF (5,10-methylenetetrahydrofolate reductase (EC 1.5.1.20) / Homolog of homocysteine-binding domain): 9 of 11 genomes (ABC1868, BSU11010, BC4251, GK0717, BH1629, BLi01193, BPUM_1027, RBAM_011020, Aflv_2165)
- metC (Cystathionine beta-lyase (EC 4.4.1.8)): 9 of 11 genomes (BSU11880, BC4254, GK0867, BH1628, BLi01290, BPUM_1120, Pjdr2_4797, RBAM_011940, Aflv_2066)
- metH (5-methyltetrahydrofolate--homocysteine methyltransferase (EC 2.1.1.13)): 7 of 11 genomes (ABC1869, BC4250, GK0716, BH1630, BLi01192, BPUM_1026, Aflv_2166)
- mtnW (2,3-diketo-5-methylthiopentyl-1-phosphate enolase): 7 of 11 genomes (BSU13590, BC4036, GK0953, BLi01515, BPUM_1252, RBAM_013370, Aflv_1997)
- mtnX (2-hydroxy-3-keto-5-methylthiopentenyl-1-phosphate phosphatase): 7 of 11 genomes (BSU13600, BC4037, GK0954, BLi01516, BPUM_1253, RBAM_013380, Aflv_1996)
- mtnD (1,2-dihydroxy-3-keto-5-methylthiopentene dioxygenase (EC 1.13.11.54)): 7 of 11 genomes (BSU13620, BC4039, GK0956, BLi01517, BPUM_1255, RBAM_013400, Aflv_1994)
- mtnK (5-methylthioribose kinase (EC 2.7.1.100)): 7 of 11 genomes (BSU13560, BC4033, GK0950, BLi01512, BPUM_1250, RBAM_013340, Aflv_2000)
- mtnA (Methylthioribose-1-phosphate isomerase (EC 5.3.1.23)): 7 of 11 genomes (BSU13550, BC4032, GK0949, BLi01511, BPUM_1249, RBAM_013330, Aflv_2001)
- metE2 (Putative methionine synthase II (cobalamin-independent)): 6 of 11 genomes (ABC1580, OB1054, BSU38950, BLi04187, BPUM_3562, RBAM_036120)
- cysH (Phosphoadenylyl-sulfate reductase [thioredoxin] (EC 1.8.4.8) / Adenylyl-sulfate reductase [thioredoxin] (EC 1.8.4.10)): 6 of 11 genomes (BSU15570, BC1421, GK0416, BLi01778, BPUM_1456, RBAM_015400)
- sat (Sulfate adenylyltransferase, dissimilatory-type (EC 2.7.7.4)): 6 of 11 genomes (BSU15590, BC1422, GK0415, BLi01780, BPUM_1458, RBAM_015420)
- cysC (Adenylylsulfate kinase (EC 2.7.1.25)): 6 of 11 genomes (BSU15600, BC1423, GK0414, BLi01781, BPUM_1459, RBAM_015430)
- cysG (Uroporphyrinogen-III methyltransferase (EC 2.1.1.107)): 6 of 11 genomes (BSU15610, BC1426, GK0413, BLi01782, BPUM_1460, RBAM_015440)
- sirB (Sirohydrochlorin ferrochelatase (EC 4.99.1.4)): 6 of 11 genomes (BSU15620, BC1427, GK0412, BLi01783, BPUM_1461, RBAM_015450)
- mtnB (Methylthioribulose-1-phosphate dehydratase (EC 4.2.1.109)): 6 of 11 genomes (BSU13610, BC4038, GK0955, BPUM_1254, RBAM_013390, Aflv_1995)
- sirC (Siroheme synthase / Precorrin-2 oxidase (EC 1.3.1.76)): 5 of 11 genomes (BSU15630, BC1428, BLi01784, BPUM_1462, RBAM_015460)
- metN3 (Methionine ABC transporter ATP-binding protein): 4 of 11 genomes (ABC0552, OB3163, BC0346, BLi00972)
- metP3 (Methionine ABC transporter permease protein): 4 of 11 genomes (ABC0551, OB3164, BC0347, BLi00973)
- metQ3 (Methionine ABC transporter substrate-binding protein): 4 of 11 genomes (ABC0550, OB3165, BC0348, BLi00974)
- cysP (Sulfate permease, Pit-type): 4 of 11 genomes (BSU15580, BLi01779, BPUM_1457, RBAM_015410)
- mtrB (Methythioribose ABC transport system, substrate-binding protein): 4 of 11 genomes (BC0768, GK0948, BPUM_3498, Aflv_2002)
- mtrA (Methythioribose ABC transport system, ATP-binding protein): 4 of 11 genomes (BC0767, GK0947, BPUM_3497, Aflv_2003)
- mtrC (Methythioribose ABC transport system, permease protein): 4 of 11 genomes (BC0766, GK0946, BPUM_3496, Aflv_2004)
- metE (5-methyltetrahydropteroyltriglutamate--homocysteine methyltransferase (EC 2.1.1.14)): 3 of 11 genomes (ABC1449, BSU13180, RBAM_013040)
- acy (N-acyl-L-amino acid amidohydrolase (EC 3.5.1.14)): 3 of 11 genomes (ABC0549, OB3166, BC3176)
- metQ1 (Methionine ABC transporter substrate-binding protein): 3 of 11 genomes (ABC0878, OB2098, BLi03178)
- hom (Homoserine dehydrogenase (EC 1.1.1.3)): 3 of 11 genomes (ABC1578, BC5404, BH1253)
- metN1 (Methionine ABC transporter ATP-binding protein): 2 of 11 genomes (ABC0876, OB2100)
- metP1 (Methionine ABC transporter permease protein): 2 of 11 genomes (ABC0877, OB2099)
- PF00465 (Predicted alcohol dehydrogenase, iron-type): 2 of 11 genomes (ABC0879, OB3328)
- metQ2 (Methionine ABC transporter substrate-binding protein): 2 of 11 genomes (OB3327, BC0198)
- metN2 (Methionine ABC transporter ATP-binding protein): 2 of 11 genomes (OB3326, BC0197)
- metP2 (Methionine ABC transporter permease protein): 2 of 11 genomes (OB3325, BC0196)
- yoaD (Hydroxypyruvate reductase (EC 1.1.1.81)): 2 of 11 genomes (BSU18560, RBAM_018760)
- yoaC (Sugar kinase similar to xylulokinase, FGGY family): 2 of 11 genomes (BSU18550, RBAM_018750)
- yoaB (Predicted sulfate transporter): 2 of 11 genomes (BSU18540, RBAM_018740)
- metA (Homoserine O-succinyltransferase (EC 2.3.1.46)): 2 of 11 genomes (BC5405, Pjdr2_4799)
- soxA (Dibenzothiophene desulfurization enzyme A): 1 of 11 genomes (OB2778)
- ssuE (FMN reductase (EC 1.5.1.29)): 1 of 11 genomes (OB3079)
- bhmT (Betaine--homocysteine S-methyltransferase (EC 2.1.1.5)): 1 of 11 genomes (OB0691)
- metY (O-acetylhomoserine sulfhydrylase (EC 2.5.1.49) / O-succinylhomoserine sulfhydrylase (EC 2.5.1.48)): 1 of 11 genomes (OB3048)
- OB2640 (transposase): 1 of 11 genomes (OB2640)
- metY2 (O-acetylhomoserine sulfhydrylase (EC 2.5.1.49) / O-succinylhomoserine sulfhydrylase (EC 2.5.1.48)): 1 of 11 genomes (OB2639)
- metE3 (Putative methionine synthase II (cobalamin-independent)): 1 of 11 genomes (BSU38960)
- metT (Methionine transporter MetT): 1 of 11 genomes (BC1434)
- oppA1 (Oligopeptide ABC transporter, periplasmic oligopeptide-binding protein OppA (TC 3.A.1.5.1)): 1 of 11 genomes (BC0216)
- cysI (Ferredoxin--sulfite reductase, bacillial type (EC 1.8.7.1)): 1 of 11 genomes (BC1424)
- metY3 (O-acetylhomoserine sulfhydrylase (EC 2.5.1.49) / O-succinylhomoserine sulfhydrylase (EC 2.5.1.48)): 1 of 11 genomes (BC5406)
- BC0395 (Putative formamidase): 1 of 11 genomes (BC0395)
- mtsA (Substrate-specific component MtsA of methionine-regulated ECF transporter): 1 of 11 genomes (BC2624)
- oppB (Oligopeptide transport system permease protein OppB (TC 3.A.1.5.1)): 1 of 11 genomes (BC0207)
- oppC (Oligopeptide transport system permease protein OppC (TC 3.A.1.5.1)): 1 of 11 genomes (BC0208)
- oppD (Oligopeptide transport ATP-binding protein OppD (TC 3.A.1.5.1)): 1 of 11 genomes (BC0209)
- oppF (Oligopeptide transport ATP-binding protein OppF (TC 3.A.1.5.1)): 1 of 11 genomes (BC0210)
- oppA (Oligopeptide ABC transporter, periplasmic oligopeptide-binding protein OppA (TC 3.A.1.5.1)): 1 of 11 genomes (BC0211)
- ywbC (Lactoylglutathione lyase and related lyases): 1 of 11 genomes (GK1362)
- BH0835 (Uncharacterized protein): 1 of 11 genomes (BH0835)
